Regulator: LPAR6
Type: protein
Organism: Homo sapiens
Identifier: P43657
Protein name: Lysophosphatidic acid receptor 6

Targets:
- LPAR6 up-regulates the activity of GNA12 by binding. PMID 31160049
- LPAR6 up-regulates the activity of GNA13 by binding. PMID 31160049
- LPAR6 up-regulates the activity of GNA14 by binding. PMID 31160049
- LPAR6 up-regulates the activity of GNAI1 by binding. PMID 31160049
- LPAR6 up-regulates the activity of GNAI3 by binding. PMID 31160049
- LPAR6 up-regulates the activity of GNAO1 by binding. PMID 31160049
- LPAR6 up-regulates GNAQ by binding. PMID 15856019
- LPAR6 up-regulates the activity of GNAS by binding. PMID 23182454
- LPAR6 up-regulates the activity of GNAS by binding. PMID 23182454
- LPAR6 up-regulates the activity of GNAZ by binding. PMID 31160049